UGT1A8 (Homo sapiens): relations recorded in KEGG
Pathway Commons derived these pairs by rule from the database's reactions. Any PMIDs belong to those reactions, and may not test the pair.

UGT1A8 catalyses a step that follows the step catalysed by ENTPD3; EXTL3; GBGT1; GCNT3; GCNT4; PLOD3; PNPT1.
UGT1A8 catalyses a step that precedes the step catalysed by AK3; ENTPD3; ENTPD5; EXTL3; GBGT1; GCNT3; GCNT4; PLOD3; PNPT1.